SynGO synapse annotation of Trpc1
Organism: Rattus norvegicus
Type: Gene Ontology causal activity model
Rationale: Figure 1: immunogold labeling of TRPC1 and electron microscopy of the cerebellum showed postsynaptic and, to a lesser extend, presynaptic localization. Partial co-localization was observed for immunogold labelling for TRPC1 (5 nm) and mGluR1α /GRM1 (10 nm). Based on the known transmembrane topology of this protein, "integral component of ... membrane" term was selected.. Experimental description: Result sections: "To assess the ultrastructural localization of TRPC1 we performed post-embedding immuno-electron microscopy on adult rat cerebellum (Fig. 1d)." TRPC1 antibody (Alomone)
Gene products: Trpc1

Annotated activities:
1. activity of Trpc1 [PMID 14614461]
   occurs in: presynaptic membrane (part of cerebellum) [PMID 14614461]